Relations of Homo sapiens PIGF in KEGG, through Pathway Commons
These relations were computed from reaction records, so a cited paper may support only one of the underlying steps.

PIGF catalyses a step that follows the step catalysed by MBOAT1 [PMID 8463218, 10781593, 18195019, 18287005, 18458083, 18772128 and 2 more].